MNXR150997: palmitoyl-[acyl-carrier protein],reduced-ferredoxin:oxygen oxidoreductase (6,7 cis-dehydrogenating)

Reaction: 2 a reduced ferredoxin [iron-sulfur] cluster + palmitoyl-[acyl-carrier protein] + O2 = 2 an oxidized ferredoxin [iron-sulfur] cluster + (6Z)-Hexadec-6-enoyl-[acyl-carrier protein] + 2 H2O
Not balanced or not checked.
EC numbers: 1.14.19.26 (acyl-[acyl-carrier-protein] 6-desaturase)

The same reaction in each source database:
- KEGG R11109 (palmitoyl-[acyl-carrier protein],reduced-ferredoxin:oxygen oxidoreductase (6,7 cis-dehydrogenating)): Hexadecanoyl-[acp] + 2 Reduced ferredoxin + Oxygen + 2 H+ <=> (6Z)-Hexadec-6-enoyl-[acyl-carrier protein] + 2 Oxidized ferredoxin + 2 H2O
